Data on one enzyme class from the literature (BRENDA)
Natural substrates and products in Penicillium brefeldianum: 8 malonyl-CoA + 4 NADPH + 16 H+ -> 8 CoA + (2E,4E,10E)-15-hydroxyhexadeca-2,4,10-trienoic acid + 8 CO2 + 4 NADP+ + 6 H2O (product: main product in presence of thiohydrolase Bref-TH) [Zabala 2014]; 9 malonyl-CoA + 5 NADPH + 19 H+ -> 9 CoA + (4E,6Z,12E)-17-hydroxyoctadeca-4,6,12-trienoic acid + 9 CO2 + 5 NADP+ + 7 H2O (product: main product in absence of thiohydrolase Bref-TH) [Zabala 2014]; enzyme shows an NADPH-dependent reductive tailoring specificity that leads to the synthesis of four different oktaketide products with varying degrees of reduction. Bref-PKS is a nonaketide synthase in the absence of an associated thiohydrolase Bref-TH [Zabala 2014]
Cofactors in Penicillium brefeldianum: NADPH (in the absence of the reducing cofactor NADPH, the reductive domains are inactive and yield an unreduced polyketide product) [Zabala 2014]
Function in Penicillium brefeldianum: physiological function (enzyme is involved in biosynthesis of brefeldin A. It synthesizes the precisely reduced oktaketide precursor, which can then be directly offloaded by the thiohydrolase enzyme followed by a P450-mediated formation of the cyclopentane ring and macrocyclization to afford 7-deoxy brefeldin A.thiolase Bref-TH controls the programmed release of the oktaketide product from synthase Bref-PKS) [Zabala 2014]
Cloning in Penicillium brefeldianum: expression in Saccharomyces cerevisiae [Zabala 2014]
Natural substrates and products in Penicillium brefeldianum ATCC 58665: 8 malonyl-CoA + 4 NADPH + 16 H+ -> 8 CoA + (2E,4E,10E)-15-hydroxyhexadeca-2,4,10-trienoic acid + 8 CO2 + 4 NADP+ + 6 H2O (product: main product in presence of thiohydrolase Bref-TH) [Zabala 2014]; 9 malonyl-CoA + 5 NADPH + 19 H+ -> 9 CoA + (4E,6Z,12E)-17-hydroxyoctadeca-4,6,12-trienoic acid + 9 CO2 + 5 NADP+ + 7 H2O (product: main product in absence of thiohydrolase Bref-TH) [Zabala 2014]; enzyme shows an NADPH-dependent reductive tailoring specificity that leads to the synthesis of four different oktaketide products with varying degrees of reduction. Bref-PKS is a nonaketide synthase in the absence of an associated thiohydrolase Bref-TH [Zabala 2014]

Enzyme: EC 2.3.1.B39: brefelding oktaketide synthase.
Class: Transferases > Acyltransferases > Transferring groups other than aminoacyl groups
Synonyms: Bref-PKS, highly reducing polyketide synthase, HRPKS
Protein in Penicillium brefeldianum: studied in [Zabala 2014]
Names used in Penicillium brefeldianum: Bref-PKS (enzyme is involved in biosynthesis of brefeldin A) [Zabala 2014]; highly reducing polyketide synthase [Zabala 2014]; HRPKS [Zabala 2014]
Protein in Penicillium brefeldianum ATCC 58665: studied in [Zabala 2014]

References:
[Zabala 2014] Zabala, A.O.; Chooi, Y.H.; Choi, M.S.; Lin, H.C.; Tang, Y. Fungal polyketide synthase product chain-length control by partnering thiohydrolase (2014), ACS Chem. Biol., 9, 1576-1586.